MIBiG BGC0000908: melanin

Organism: Streptomyces avermitilis (NCBI taxon 33903)
Biosynthetic class: other
Locus: AB070938.1
Annotation: completeness unknown, quality questionable.

Compounds
- melanin: C18H10N2O4, 318.0641 Da; SMILES CC1=C2C3=C(C4=CNC5=C(C(=O)C(=O)C(=C45)C3=CN2)C)C(=O)C1=O; database ids pubchem:6325610

Genes, in cluster order
- BAB69173.1 (163 aa, - strand): hypothetical protein
- BAB69174.1 (236 aa, + strand): ribonuclease H
- melC2 (BAB69175.1; 274 aa, - strand): tyrosinase
- melC1 (BAB69176.1; 118 aa, - strand): tyrosinase co-factor protein. predicted role: biosynthetic; domains melC
- BAB69177.1 (155 aa, - strand): hypothetical protein
- BAB69178.1 (401 aa, + strand): putative hydroxylase. predicted role: other
- BAB69179.1 (518 aa, + strand): membrane transport protein. predicted role: transport

References: PMID 11572948